Organism: Bos taurus
Type: enzyme
General function: Carbohydrate transport and metabolism
Specific function: Transports nucleotide sugars from the cytosol into Golgi vesicles where glycosyltransferases function.

Pathways:
Lactose Synthesis (SMP0087229)

Associated metabolites:
Sucrose; Uridine diphosphategalactose; UDP-L-rhamnose

Protein: UDP-galactose translocator (gene SLC35A2, UniProt Q58DA6, BMDBP02047)